MNXR152458: UDP-glucose:cis-zeatin O-beta-D-glucosyltransferase

Reaction: UDP + O-beta-D-glucosyl-cis-zeatin + H(+) = UDP-alpha-D-glucose + cis-zeatin
Mass and charge balanced.
EC numbers: 2.4.1.215 (cis-zeatin O-beta-D-glucosyltransferase)

The same reaction in each source database:
- KEGG R07260 (UDP-glucose:cis-zeatin O-beta-D-glucosyltransferase): UDP-glucose + cis-Zeatin <=> UDP + O-beta-D-Glucopyranosyl-cis-zeatin
- MetaCyc RXN-4735: UDP-alpha-D-glucose + cis-zeatin => cis-zeatin-O-glucoside + H+ + UDP
- Rhea 20681: cis-zeatin + UDP-alpha-D-glucose = O-beta-D-glucosyl-cis-zeatin + UDP + H(+)
- SABIO-RK 8782: UDP-D-glucose + cis-Zeatin = UDP + O-beta-D-Glucopyranosyl-cis-zeatin
- ModelSEED rxn05022 (UDP-glucose:cis-zeatin O-beta-D-glucosyltransferase; R07260; cis-zeatin O-beta-D-glucosyltransferase): UDP-glucose + cis-Zeatin = UDP + cis-Zeatin-O-glucoside
- ModelSEED rxn24002 (UDP-glucose:cis-zeatin O-beta-D-glucosyltransferase; RXN-4735.c; cis-zeatin O-beta-D-glucosyltransferase): cis-Zeatin + UDP-GLUCOSE = UDP + cis-Zeatin-O-glucoside
- ModelSEED rxn28301 (RXN-4735.n; UDP-glucose:cis-zeatin O-beta-D-glucosyltransferase; cis-zeatin O-beta-D-glucosyltransferase): cis-Zeatin + UDP-GLUCOSE = UDP + cis-Zeatin-O-glucoside
- ModelSEED rxn37778 (RXN-4735.n.araexp.CPD-12575; UDP-glucose:cis-zeatin O-beta-D-glucosyltransferase; cis-zeatin O-beta-D-glucosyltransferase): UDP-glucose + cis-Zeatin = UDP + cis-Zeatin-O-glucoside
- ModelSEED rxn38378 (RXN-4735.e; UDP-glucose:cis-zeatin O-beta-D-glucosyltransferase; cis-zeatin O-beta-D-glucosyltransferase): cis-Zeatin + UDP-GLUCOSE = UDP + cis-Zeatin-O-glucoside
- ModelSEED rxn38379 (RXN-4735.e.maizeexp.CPD-12575; UDP-glucose:cis-zeatin O-beta-D-glucosyltransferase; cis-zeatin O-beta-D-glucosyltransferase): UDP-glucose + cis-Zeatin = UDP + cis-Zeatin-O-glucoside
